Kdo transfer to lipid IVA (generic) (MetaCyc pathway; reactions matched in BKMS-react)

- lipid IVA 3-deoxy-D-manno-octulosonic acid transferase (EC 2.4.99.12) [Escherichia coli K-12 waaA; Arabidopsis thaliana KDTA]; (Kdo)-lipid IVA 3-deoxy-D-manno-octulosonic acid transferase (EC 2.4.99.13) [Escherichia coli K-12 waaA; Arabidopsis thaliana KDTA]: lipid IVA + CMP-beta-Kdo = alpha-Kdo-(2->6)-lipid IVA + CMP
   note: natural substrates
   ids: KEGG R04658; MetaCyc KDOTRANS-RXN,RXN-22486; BRENDA BR49179,BS402335,BS423803
- (Kdo)-lipid IVA 3-deoxy-D-manno-octulosonic acid transferase (EC 2.4.99.13) [Escherichia coli K-12 waaA; Arabidopsis thaliana KDTA]: CMP-3-deoxy-beta-D-manno-oct-2-ulopyranosylonate + 3-deoxy-beta-D-manno-oct-2-ulopyranosylonyl-(2->6)-2-deoxy-2-([(3R)-3-hydroxyacyl]amino)-3-O-[(3R)-3-hydroxyacyl]-4-O-phospho-beta-D-glucopyranosyl-(1->6)-2-deoxy-3-O-[(3R)-3-hydroxyacyl]-2-([(3R)-3-hydroxyacyl]amino)-1-O-phospho-alpha-D-glucopyranose = CMP + 3-deoxy-beta-D-manno-oct-2-ulopyranosylonyl-(2->4)-3-deoxy-beta-D-manno-oct-2-ulopyranosylonyl-(2->6)-2-deoxy-2-([(3R)-3-hydroxyacyl]amino)-3-O-[(3R)-3-hydroxyacyl]-4-O-phospho-beta-D-glucopyranosyl-(1->6)-2-deoxy-3-O-[(3R)-3-hydroxyacyl]-2-([(3R)-3-hydroxyacyl]amino)-1-O-phospho-alpha-D-glucopyranose
   note: natural substrates
   ids: KEGG R05074,R06285; MetaCyc KDOTRANS2-RXN,RXN-22487; BRENDA BR49180,BS422764
Gene names in square brackets are Swiss-Prot proteins with that EC number.